A mathematical model

Component phi_I
  values: phi_I = 200 cells per mm3
  d(phi_I)/dtime = alpha * K_T + k1 * k2 * phi_I * (1 - k3 * (phi_I + phi_R)) - d1 * phi_I
Component phi_R
  values: phi_R = 200 cells per mm3
  d(phi_R)/dtime = (1 - alpha) * K_T + k1 * k2 * phi_R * (1 - k3 * (phi_I + phi_R)) - d1 * phi_R
Component T
  values: T = 6 pg per mm3
  d(T)/dtime = k4 * phi_I - d2 * T
Component K_T
  values: tau1 = -2.47 mm6 cells per pg3 day, tau2 = 21.94 mm3 cells per pg2 day, tau3 = 6.41 cells per pg day, tau4 = 1.75 cells per mm3 day
  K_T = tau1 * T^3 + tau2 * T^2 + tau3 * T + tau4
Component model_parameters
  values: alpha = 0.8, k1 = 0.05, k2 = 0.693 first order rate constant, k3 = 0.002 per cells per mm3, k4 = 0.07 second order rate constant, d1 = 0.2 first order rate constant, d2 = 9.1 first order rate constant

This is Macrophage dynamics in diabetic wound dealing (CellML model, repository NSR-Physiome/JSim).

Publication: PMID 16794927

This CellML version of the model runs in PCEnv to recreate the results in the published paper. The model has also been checked in COR and the units are consistent. This particular version of the model has alpha set to 0.8 and therefore it represents wound healing in a diabetic patient (figure 2, right hand column).
Wounds in diabetic patients can take much longer to heal than they would in a healthy individual; some taking up to 18 months to heal properly. This suggests the normal wound healing process is disrupted in some way in diabetic patients, but despite intensive research, the mechanisms underlying this process are still relatively poorly understood. However, by piecing together the information which has been obtained, it is possible to develop a simple mathematical model of the wound healing process and how it is influenced by diabetes.
The first stage of the wound healing process is inflammation, and macrophages are some of the first cells to be recruited to the site of injury. They are derived from monocytes and they differentiate into one of three types depending on the chemical stimulus they receive, namely; cytocidal (or killer), inflammatory, and repair macrophages. Killer macrophages remove bacteria and other debris from the wound site by phagocytosis, inflammatory macrophages secrete cytokines and chemokines to attract fibroblasts and endothelial cells to the wound and encourage their proliferation, while repair macrophages help to remodel the extracellular matrix of the wound. The ratio of inflammatory to repair macrophages seems to be a key determinant of the rate of wound healing.
In diabetic patients cell proliferation is often impaired, endothelial cells are more likely to undergo apoptosis, blood glucose levels are elevated, blood vessel growth is impaired, and there can be decreased collagen deposition at the wound site. Macrophage removal to the lymph nodes may also be impaired, which might explain the presence of macrophages at the wound site long after the inflammatory stage when they would have normally been cleared in a healthy individual.
To date, mathematical models of wound healing have tended to focus on the cell proliferation and repair stages of the wound process. However, in diabetic patients it seems the inflammatory phase should be modelled instead. In the paper described here, Helen Waugh and Jonathan Sherratt address this issue by developing a basic mathematical model of the inflammatory stage of the wound healing process, in particular focusing on the behaviour of the macrophage populations. This model is discussed in the context of the available biological data, and simulations are also used to suggest potential treatment strategies.
The original paper reference is cited below:
Macrophage dynamics in diabetic wound dealing, Helen V. Waugh and Jonathan A. Sherratt, 2006, Bulletin of Mathematical Biology, 68, 197-207. PubMed ID: 16794927